Pathway: adenosylcobalamin biosynthesis
Organism: Shigella sonnei (strain Ss046)

Class: Cofactor biosynthesis

Sub-pathway: adenosylcobalamin from cob(II)yrinate a,c-diamide
Step 7 of 7: Adenosylcobinamide-GDP ribazoletransferase, gene cobS (SSON_2053), UniProt Q3Z0K3, EC 2.7.8.26
  alpha-ribazole + adenosylcob(III)inamide-GDP = adenosylcob(III)alamin + GMP + H(+) [RHEA:16049]
  alpha-ribazole 5'-phosphate + adenosylcob(III)inamide-GDP = adenosylcob(III)alamin 5'-phosphate + GMP + H(+) [RHEA:23560]
  Cofactors: Mg(2+)
  Location: Cell inner membrane; Multi-pass membrane protein
  Function: Joins adenosylcobinamide-GDP and alpha-ribazole to generate adenosylcobalamin (Ado-cobalamin). Also synthesizes adenosylcobalamin 5'-phosphate from adenosylcobinamide-GDP and alpha-ribazole 5'-phosphate.
  Evidence for the pathway: by sequence model

Sub-pathway: precorrin-2 from uroporphyrinogen III
Step 1 of 1: Siroheme synthase, gene cysG (SSON_3499), UniProt Q3YWQ3, EC 2.1.1.107, 1.3.1.76, 4.99.1.4
  uroporphyrinogen III + 2 S-adenosyl-L-methionine = precorrin-2 + 2 S-adenosyl-L-homocysteine + H(+) [RHEA:32459]
  precorrin-2 + NAD(+) = sirohydrochlorin + NADH + 2 H(+) [RHEA:15613]
  siroheme + 2 H(+) = sirohydrochlorin + Fe(2+) [RHEA:24360]
  Function: Multifunctional enzyme that catalyzes the SAM-dependent methylations of uroporphyrinogen III at position C-2 and C-7 to form precorrin-2 via precorrin-1. Then it catalyzes the NAD-dependent ring dehydrogenation of precorrin-2 to yield sirohydrochlorin. Finally, it catalyzes the ferrochelation of sirohydrochlorin to yield siroheme.
  Evidence for the pathway: by sequence model

Sub-pathway: sirohydrochlorin from precorrin-2
Step 1 of 1: Siroheme synthase, gene cysG (SSON_3499), UniProt Q3YWQ3, EC 2.1.1.107, 1.3.1.76, 4.99.1.4
  uroporphyrinogen III + 2 S-adenosyl-L-methionine = precorrin-2 + 2 S-adenosyl-L-homocysteine + H(+) [RHEA:32459]
  precorrin-2 + NAD(+) = sirohydrochlorin + NADH + 2 H(+) [RHEA:15613]
  siroheme + 2 H(+) = sirohydrochlorin + Fe(2+) [RHEA:24360]
  Function: Multifunctional enzyme that catalyzes the SAM-dependent methylations of uroporphyrinogen III at position C-2 and C-7 to form precorrin-2 via precorrin-1. Then it catalyzes the NAD-dependent ring dehydrogenation of precorrin-2 to yield sirohydrochlorin. Finally, it catalyzes the ferrochelation of sirohydrochlorin to yield siroheme.
  Evidence for the pathway: by sequence model
